MNXR164591: 4beta-methylsterol monooxygenase

Reaction: 3 NADH (MNXM10) + 3 H(+) (MNXM1) + 4,4-dimethyl-5alpha-cholest-7-en-3beta-ol (MNXM728180) + 3 O2 (MNXM735438) = 3beta-hydroxy-4alpha-methyl-5alpha-cholest-7-ene-4beta-carboxylic acid (MNXM36966) + 3 NAD(+) (MNXM8) + 4 H2O (WATER)
Mass and charge balanced.
Compounds:
- NADH (MNXM10; chebi:57945), C21H27N7O14P2, charge -2, SMILES NC(=O)C1=CN([C@@H]2O[C@H](COP(=O)([O-])OP(=O)([O-])OC[C@H]3O[C@@H](N4C=NC5=C4N=CN=C5N)[C@H](O)[C@@H]3O)[C@@H](O)[C@H]2O)C=CC1
- H(+) (MNXM1; mnx:PROTON), H, charge 1, SMILES [H+]
- 4,4-dimethyl-5alpha-cholest-7-en-3beta-ol (MNXM728180; chebi:16455), C29H50O, charge 0, SMILES CC(C)CCC[C@@H](C)[C@H]1CC[C@H]2C3=CC[C@H]4C(C)(C)[C@@H](O)CC[C@]4(C)[C@H]3CC[C@]12C
- O2 (MNXM735438; chebi:15379), O2, charge 0, SMILES O=O
- 3beta-hydroxy-4alpha-methyl-5alpha-cholest-7-ene-4beta-carboxylic acid (MNXM36966; chebi:20244), C29H48O3, charge 0, SMILES CC(C)CCC[C@@H](C)[C@H]1CC[C@H]2C3=CC[C@@H]4[C@](C)(CC[C@H](O)[C@]4(C)C(=O)O)[C@H]3CC[C@]12C
- NAD(+) (MNXM8; chebi:57540), C21H26N7O14P2, charge -1, SMILES NC(=O)C1=CC=C[N+]([C@@H]2O[C@H](COP(=O)([O-])OP(=O)([O-])OC[C@H]3O[C@@H](N4C=NC5=C4N=CN=C5N)[C@H](O)[C@@H]3O)[C@@H](O)[C@H]2O)=C1
- H2O (WATER; mnx:WATER), H2O, charge 0, SMILES [H]O[H]
EC numbers: 1.14.13.246 (4beta-methylsterol monooxygenase)

The same reaction in each source database:
- MetaCyc RXN-20099: 4,4-dimethyl-5alpha-cholest-7-en-3beta-ol + 3 dioxygen + 3 NADH + 2 H+ => 3beta-hydroxy-4alpha-methyl-5alpha-cholest-7-ene-4beta-carboxylate + 3 NAD+ + 4 H2O
